Oxidative Phosphorylation in Geobacter sulfurreducens PCA
Subsystem of Published model iJS747, a genome-scale metabolic model of Geobacter sulfurreducens PCA. It holds 6 reactions and 43 genes.
The model file names no subsystems; reactions are grouped by the subsystem or pathway that their identifiers have in BiGG, VMH, KEGG or MetaCyc, so a group may be only a fragment of its pathway.

- atp [cytoplasm] + ca2 [extracellular] + h2o [cytoplasm] => adp [cytoplasm] + ca2 [cytoplasm] + h [cytoplasm] + pi [cytoplasm]. calcium transport via ABC system (EC 3.6.3, 3.6.3.8), encoded by GSU2351.
- 2 h [cytoplasm] + 0.5 o2 [cytoplasm] + ubq8h2 [cytoplasm] => h2o [cytoplasm] + 2 h [extracellular] + ubq8 [cytoplasm]. cytochrome oxidase bd (ubiquinol-8: 2 protons), encoded by GSU1641 and GSU1215 and GSU1640 and GSU1216.
- h + mqn8 + nadh => mql8 + nad in the cytoplasm. NADH dehydrogenase (menaquinone-8 & 0 protons), encoded by GSU0493.
- 3 h [cytoplasm] + mqn7 [cytoplasm] + nadh [cytoplasm] => 2 h [extracellular] + mql7 [cytoplasm] + nad [cytoplasm]. NADH dehydrogenase (Menaquinone 7 & 2 protons), encoded by (GSU3444 and GSU3436 and GSU3439 and GSU3433 and GSU3441 and GSU3430 and GSU3429 and GSU3445 and GSU3431 and GSU3434 and GSU3443 and GSU3432) or (GSU0794 and GSU0739 and GSU0745 and GSU0741 and GSU0734 and GSU0743 and GSU0740 and GSU0742) or GSU0843 or (GSU0344 and GSU0343 and GSU0338 and GSU0339 and GSU0351 and GSU0342 and GSU0340 and GSU0348 and GSU0349 and GSU0350 and GSU0345 and GSU0346 and GSU0341 and GSU0347) or GSU2095.
- 2dmmq8 + h + nadh => 2dmmql8 + nad in the cytoplasm. NADH dehydrogenase (demethylmenaquinone-8 & 0 protons), encoded by GSU0493.
- h + nadph + trdox => nadp + trdrd in the cytoplasm. thioredoxin reductase (NADPH) (EC 1.6.4.5, 1.8.1.9), encoded by GSU0488.